Possible Homo sapiens genes, matched automatically to the figure's text: ELF3, EIF4H, EIF4B, ELF5, EIF5

Caption: Pictured above is an 80S pathway that has been supported by studies examining the requirements for the formation of different intermediates of the pathway and some kinetic analyses. Limitations on the accuracy of this pathway are discussed in the text. A key feature to note is that steps 7 and 8 are the primary sites of global regulation of protein synthesis. In theory, regulation at step 7 should reduce expression of all mRNAs equally while regulation at step 8 should drive mRNA competition such that less efficient mRNAs are affected much more than highly competitive mRNAs. This figure is from and used with permission from the Journal of Biological Chemistry, American Society for Biochemistry and Molecular Biology.
Paper: A New Framework for Understanding IRES-mediated Translation. Anton A. Komar, et al. Gene. ;502(2):75-86. PMC3361623, Figure 1
Pathway figure: A New Framework for Understanding IRES-mediated Translation
